Mouse Irf6 PMID:17041601
Organism: Mus musculus
Type: Gene Ontology causal activity model
Gene products: Irf6

Activities in causal order:
1. activity of Irf6 [PMID 17041601]
   is causally upstream of or within step 2 (keratinocyte proliferation) [PMID 17041601]
2. keratinocyte proliferation
   part of: epidermis development [PMID 17041601]
3. activity of Irf6 [PMID 17041601]
   is causally upstream of or within step 4 (keratinocyte differentiation) [PMID 17041601]
4. keratinocyte differentiation
   part of: epidermis development [PMID 17041601]
5. activity of Irf6 [PMID 17041601]
   is causally upstream of or within cranial skeletal system development [PMID 17041601]
6. activity of Irf6 [PMID 17041601]
   is causally upstream of or within limb development [PMID 17041601]
7. activity of Irf6 [PMID 17041601]
   is causally upstream of or within skin development [PMID 17041601]